A KEGG ortholog group

Reactions catalysed:
- CO + Quinone + H2O <=> CO2 + Hydroquinone (R11168)

Functional classification:
- KEGG Orthology (KO) > Not Included in Pathway or Brite > Unclassified: metabolism > Enzymes with EC numbers
- Enzymes > 1. Oxidoreductases > 1.2  Acting on the aldehyde or oxo group of donors > 1.2.5  With a quinone or similar compound as acceptor > 1.2.5.3  aerobic carbon monoxide dehydrogenase

The ortholog described above: aerobic carbon-monoxide dehydrogenase large subunit
KEGG ortholog K03520
Symbol: coxL, cutL
EC: 1.2.5.3

Genes in model organisms:
- Mycobacterium tuberculosis H37Rv: Rv0373c

Cross-references:
- COG: COG1529

References:
- Schubel U et al. Molecular characterization of the gene cluster coxMSL encoding the molybdenum-containing carbon monoxide dehydrogenase of Oligotropha carboxidovorans. J Bacteriol 177:2197-203 (1995) PMID:7721710
